Reaction class: C1b-C2b:*-*:C1c+C2b-C2b+C2b; C1c-C2b:O1a-*:C1b+C1b-C1b+C2b
KEGG reaction class RC01722 (atom-type changes at the reaction centre, the different atoms and the matched atoms)

Substrate-product pairs
Delta-12-Prostaglandin J2 / 15-Deoxy-Delta12,14-PGJ2

Reactions
Delta-12-Prostaglandin J2 <=> 15-Deoxy-Delta12,14-PGJ2 + H2O (R07067)

Pathways
Arachidonic acid metabolism (rn00590)
